EC 3.4.21.37: leukocyte elastase (BRENDA) (part 11 of 12)
Reaction: Hydrolysis of proteins, including elastin. Preferential cleavage Val-/- > Ala-/-

Protein in Mus musculus: studied in [Kapui 2003, Lane 2005, Kaynar 2008, Chung 2008, Hagiwara 2009, Mydel 2008, Kessenbrock 2008, Hirche 2008, Kolaczkowska 2009, Kurtagic 2009, Uchida 2010, Hahn 2011, Fang 2010, Lin 2012, Houghton 2010, Dhaenens 2014, Luna-Gomes 2014, Sahoo 2014, Wiesmeier 2016]; male C57BL/6 mice [Young 2007, Uchida 2009]; C57BL/6 mice [Zhang 2007]; wild-type 129SvEv mice and mutant mice [Stowe 2009]
Natural substrates and products in Mus musculus: neutrophil elastase influences the proliferation and differentiation of primary early myeloid cells expressing low levels of PML-retioic acid receptor alpha [Lane 2005]; involvement of neutrophil elastase in leukotriene B4-induced neutrophil transmigration in vivo, specific NE inhibitor suppresses neutrophil migration through IL-1beta-stimulated cremasteric venules at the level of the basement membrane [Young 2007]; the enzyme digests microbes after phagocytosis in polymorphonuclear neutrophils, as well as extracellularly, but causes tissue damage and inflammation in the latter case, serine protease inhibitor 6-deficient Spi6 KO mice have increased neutrophil immunity to Pseudomonas aeruginosa, enzyme inhibitor Spi6 protects the cells from self-inflicted damage, the enzyme protects against Pseudomonas aeruginosa infection, overview [Zhang 2007]; Elastin + H2O -> ? [Chung 2008, Luna-Gomes 2014, Sahoo 2014]; progranulin + H2O -> granulin + ? [Kessenbrock 2008]; major outer membrane protein F + H2O -> ? [Hirche 2008]; neutrophil elastase is required for maximal intracellular killing of Pseudomonas aeruginosa by neutrophils [Hirche 2008]; BP180/type XVII collagen + H2O -> peptide p561 + peptide p506 (neutrophil elastase degrades recombinant mouse BP180 within the immunodominant extracellular domain at amino acid positions 506 and 561) [Lin 2012]; insulin receptor substrate-1 + H2O -> ? [Houghton 2010]; histone H2A ending on Val114 + H2O -> VTIAQGGVLPNIQAV + ? [Dhaenens 2014]
Substrates and products in Mus musculus: N-methoxysuccinyl-Ala-Ala-Pro-Val-4-nitroanilide + H2O -> N-methoxysuccinyl-Ala-Ala-Pro-Val + 4-nitroaniline (a fluorogenic enzyme-specific substrate) [Young 2007]; N-methoxysuccinyl-Ala-Ala-Pro-Val-4-nitroanilide + H2O -> N-methoxysuccinyl-Ala-Ala-Pro-Val + 4-nitroaniline [Zhang 2007, Kolaczkowska 2009, Uchida 2009]; intercellular adesion molecule-1 + H2O -> ? [Kaynar 2008]; antithrombin + H2O -> ? (leukocyte elastase inactivates antithrombin by a specific and limited proteolytic cleavage) [Chung 2008]; laminin-332 + H2O -> ? (neutrophil elastase shows the greatest activity toward the gamma2 chain of laminin-332, in addition, neutrophil elastase cleaves a synthetic peptide derived from the region of human laminin gamma2 containing the matrix metalloproteinase-2 cleavage site, suggesting that neutrophil elastase may generate laminin-332 fragments that are also promigratory) [Mydel 2008]; N-methoxy-succinyl-Ala-Ala-Pro-Val-4-nitroanilide + H2O -> N-methoxy-succinyl-Ala-Ala-Pro-Val + 4-nitroaniline [Mydel 2008]; N-succinyl-Ala-Ala-Pro-Phe-4-nitroanilide + H2O -> N-succinyl-Ala-Ala-Pro-Phe + 4-nitroaniline [Mydel 2008]; neutrophil elastase cleaves vascular endothelial growth factor, VEGF, to generate a VEGF fragment with altered activity. Recombinant human VEGF165 is a substrate for the enzyme. The neutrophil elastase-generated VEGF fragment, VEGFf, and the wild-type VEGF both activate Akt, and VEGFf appears to be more effective. Substrate and product analysis by mass spectrometry [Kurtagic 2009]; Abz-QPMAVVQSVPQ-EDDnp + H2O -> ? [Hahn 2011]; N-methoxysuccinyl-Ala-Ala-Pro-Val-7-amido-4-methylcoumarin + H2O -> N-methoxysuccinyl-Ala-Ala-Pro-Val + 7-amino-4-methylcoumarin [Fang 2010]
Metals and ions in Mus musculus: Na+ [Zhang 2007]
Activators (+) in Mus musculus: potent ability of leukotriene B4 to induce cell-surface expression of neutrophil elastase [Young 2007]; blood plasma antithrombin levels are rapidly depleted in Bacillus anthracis Sterne spore-challenged mice, concomitant with elevation of neutrophil elastase [Chung 2008]; neutrophil elastase expression is associated with the activity of resident peritoneal mast cells and macrophages, neutrophil elastase mRNA and protein expression and activity are enhanced significantly in matrix metalloproteinase-9-deficient mice during late stages of zymosan peritonitis [Kolaczkowska 2009]; stroke increases tissue neutrophil elastase activity and expression [Stowe 2009]
Inhibitors (-) in Mus musculus: SSR69071 [Kapui 2003]; ONO-5046 (a specific inhibitor) [Young 2007]; serine protease inhibitor 6 (weak inhibition in vivo) [Zhang 2007]; sivelestat [Hagiwara 2009]; N-methoxysuccinyl-Ala-Ala-Pro-Val-chloromethyl ketone (neutrophil elastase-specific inhibitor) [Mydel 2008]; ONO-5046 (selective NE inhibitor, also known as elastase inhibitor IV) [Kolaczkowska 2009]; neutrophil elastase inhibitor treatment ameliorated hepatocellular damage and decreased local neutrophil infiltration, as assessed by myeloperoxidase assay, naphthol AS-D chloroacetate esterase stains, and immunohistochemistry. Expression of pro-inflammatory cytokines and chemokines is reduced, overview [Uchida 2009]; ZN200355 (pharmacologic inhibition of neutrophil elastase significantly reduces infarct volume, blood-brain barrier disruption, vasogenic edema, and leukocyte-endothelial adherence after transient middle cerebral artery occlusion) [Stowe 2009]; sivelestat (a neutrophil elastase inhibitor, silvelestat-mediated enzyme inhibition is an effective therapeutic option in liver transplantation and other inflammation disease states, it amelioreates the hepatocellular damage and increases local neutrophil activity and infiltration with reduction of expression of proinflammatory cytokines in macrophages) [Uchida 2010]; Alpha1-proteinase inhibitor [Lin 2012]; ONO-5046 [Houghton 2010]; methoxysuccinyl-Ala-Ala-Pro-Val-chloromethylketone (specific inhibitor) [Luna-Gomes 2014]
Ki in Mus musculus: 0.00000168 mM for SSR69071 (pH 7.8) [Kapui 2003]; 0.00003475 mM for ZD8321 (pH 7.8) [Kapui 2003]; inhibition kinetics [Zhang 2007]; 0.0002 mM for ONO-5046 [Kolaczkowska 2009]
IC50 in Mus musculus: 0.000044 mM for ONO-5046 [Kolaczkowska 2009]
Function in Mus musculus: malfunction (excessive neutrophil elastase activity and altered vascular endothelial growth factor signaling are independently in the development and progression of pulmonary emphysema) [Kurtagic 2009]; malfunction (inhibition of neutrophil elastase ameliorates mouse liver damage due to ischemia and reperfusion, overview) [Uchida 2009]; physiological function (a putative role of NE in the toll-like receptor 4, TLR4, signal transduction pathway) [Uchida 2009]; malfunction (pharmacologic inhibition of neutrophil elastase and genetic deletion significantly reduce infarct volume, blood-brain barrier disruption, vasogenic edema, and leukocyte-endothelial adherence after transient middle cerebral artery occlusion) [Stowe 2009]; malfunction (neutrophil elastase knockout mice respond with increased lung permeability to infection with Streptococcus pneumoniae, resulting in severe respiratory distress and progressive mortality. Ablation of hematopoietic neutrophil elastase in bone marrow chimeras abolishes intra-alveolar neutrophil elastase immunoreactivity and leads to bacterial outgrowth in the lungs of mice) [Hahn 2011]; physiological function (neutrophil elastase plays a critical and nonredundant role in lung-protective immunity against Streptococcus pneumoniae in mice) [Hahn 2011]; malfunction (neutrophil elastase deficient mice have a significant survival advantage over wild type animals following exposure to anthrax lethal toxin) [Fang 2010]; physiological function (neutrophil elastase plays a key role in mediating the deleterious effects of anthrax lethal toxin. There is a marked lethal toxin-induced intestinal ulceration and bleeding in wild type neutrophil elastase animals) [Fang 2010]; malfunction (mice lacking neutrophil elastase do not develop experimental) [Lin 2012]; physiological function (neutrophil elastase directly damages the extracellular matrix and neutrophil elastase degradation of mouse BP180 generates neutrophil chemotactic peptides that amplify disease severity at the early stage of bullous pemphigoid. Local injection of neutrophil elastase induces neutrophil infiltration) [Lin 2012]; physiological function (neutrophil elastase promotes lung tumor growth in vivo and induces tumor cell proliferation which is dependent upon platelet derived growth factor receptor-phosphtidylinositol-3 kinase signaling) [Houghton 2010]; physiological function (addition of neutrophil elastase to Trypanosoma cruzi-infected macrophages reduced the replication of the parasites) [Luna-Gomes 2014]
Function in Mus musculus: malfunction (absence of neutrophil elastase increases host tolerance, rather than resistance, to lung infection with Burkholderia thailandensis and B. pseudomallei by minimizing host tissue damage) [Sahoo 2014]; physiological function (neutrophil elastase causes tissue damage and increases vascular leakage that decreases host tolerance to lung infection with Burkholderia thailandensis and B. pseudomallei) [Sahoo 2014]; malfunction (mutations in the enzyme can either cause severe congenital neutropenia or cyclic neutropenia) [Wiesmeier 2016]
Expression in Mus musculus: up-regulated (stroke increases tissue neutrophil elastase activity and expression) [Stowe 2009]; up-regulated (neutrophils isolated from mice treated with anthrax lethal toxin in vivo and cultured ex vivo release greater amounts of neutrophil elastase than neutrophils from vehicle-treated controls) [Fang 2010]
Localisation in Mus musculus: cell surface (of neutrophils) [Young 2007]; azurophil granule [Zhang 2007]; nucleosome [Dhaenens 2014]
Source tissue in Mus musculus: bone marrow [Young 2007]; commercial preparation [Young 2007]; neutrophil (from bone marrow) [Young 2007]; polymorphonuclear neutrophil [Zhang 2007]; neutrophil [Kaynar 2008, Hirche 2008, Uchida 2009, Uchida 2010, Fang 2010, Houghton 2010, Luna-Gomes 2014, Wiesmeier 2016]; blood plasma [Chung 2008]; RAW-264.7 cell [Hagiwara 2009, Kurtagic 2009]; leukocyte [Kolaczkowska 2009, Stowe 2009, Dhaenens 2014]; macrophage [Kurtagic 2009]; monocyte [Kurtagic 2009]; liver (middle hepatoc lobe) [Uchida 2009]; serum [Uchida 2009]; brain [Stowe 2009]; endothelial cell [Stowe 2009]
Variants in Mus musculus: enzyme-deficient mice do not show inhibition of leukocyte transmigration through leukotriene B4-stimulated cremasteric venules after application of inhibitor ONO-5046, enzyme-deficient mice appear to exhibit compensatory mechanisms in regulation of leukocyte transmigration [Young 2007]; genetic deletion of neutrophil elastase significantly reduce infarct volume, blood-brain barrier disruption, vasogenic edema, and leukocyte-endothelial adherence after transient middle cerebral artery occlusion [Stowe 2009]; G185R (the mutation is associated with congenital neutropenia) [Wiesmeier 2016]; S97L (the mutation is associated with cyclic neutropenia) [Wiesmeier 2016]
Subunits in Mus musculus: x * 30000, SDS-PAGE [Wiesmeier 2016]
Molecular weight in Mus musculus: 60000 Da (SDS-PAGE) [Chung 2008]
pH optimum in Mus musculus: 8.5 (assay at) [Young 2007]; 7.5 (assay at) [Zhang 2007]; 7.4 (assay at) [Kurtagic 2009]; 8 (assay at) [Uchida 2009]
Temperature optimum in Mus musculus: 37 °C (assay at) [Young 2007, Kurtagic 2009, Uchida 2009]; 25 °C (assay at) [Zhang 2007]
Cloning in Mus musculus: expressed in HEK-293FT cells [Wiesmeier 2016]
Application in Mus musculus: medicine (neutrophil elastase is needed for neutrophil emigration into lungs in ventilator-induced lung injury, neutrophil elastase is required for neutrophil egression from the vascular into the alveolar space, and interfering with this process leads to neutrophil-related endothelial cell injury) [Kaynar 2008]; medicine (targeting neutrophil elastase represents a useful approach for preventing liver ischemia/reperfusion injury and hence expanding the organ donor pool and improving the overall success of liver transplantation) [Uchida 2009]
Names used in Mus musculus: neutrophil elastase [Young 2007, Zhang 2007, Kaynar 2008, Chung 2008, Hagiwara 2009, Mydel 2008, Kessenbrock 2008, Hirche 2008, Kolaczkowska 2009, Kurtagic 2009, Uchida 2009, Stowe 2009, Uchida 2010, Hahn 2011, Fang 2010, Lin 2012, Houghton 2010, Dhaenens 2014, Luna-Gomes 2014, Sahoo 2014, Wiesmeier 2016]; HNE [Zhang 2007]; Elane [Houghton 2010, Wiesmeier 2016]; H2A specific protease [Dhaenens 2014]; H2Asp [Dhaenens 2014]

Protein in Equus caballus: studied in [Barrett 1981, Potempa 1988, de la Rebiere de Pouyade 2009, de la Rebiere de Pouyade 2010a, de la Rebiere de Pouyade 2010b]; proteinase 2A and 2B [Dubin 1994]
Natural substrates and products in Equus caballus: Elastin + H2O -> ? (involved in lung defense against bacterial infection, due to the ability of the enzyme to cleave cell surface proteins, body cells might also be damaged; product: protein cleaved at at least one location) [Potempa 1988]
Substrates and products in Equus caballus: methoxysuccinyl-Ala-Ala-Pro-Val-4-nitroanilide + H2O -> ? [Dubin 1994]; N-succinyl-Ala-Ala-Ala 4-nitroanilide + H2O -> N-succinyl-Ala-Ala-Ala + 4-nitroaniline [Dubin 1994]; N-succinyl-Ala-Ala-Val 4-nitroanilide + H2O -> N-succinyl-Ala-Ala-Val + 4-nitroaniline [Dubin 1994]; tert-butyloxycarbonyl-Ala-4-nitrophenyl ester + H2O -> tert-butyloxycarbonyl-Ala + 4-nitrophenol [Dubin 1994]; tert-butyloxycarbonyl-L-Val-4-nitrophenyl ester + H2O -> tert-butyloxycarbonyl-L-Val + 4-nitrophenol [Dubin 1994]; Elastin + H2O -> ? [Potempa 1988]; methoxysuccinyl-Ala-Ala-Pro-Val-4-nitroanilide + H2O -> methoxysuccinyl-Ala-Ala-Pro-Val + 4-nitroaniline [Potempa 1988]; N-methoxysuccinyl-Ala-Ala-Pro-Val-4-nitroanilide + H2O -> N-methoxysuccinyl-Ala-Ala-Pro-Val + 4-nitroaniline [de la Rebiere de Pouyade 2009, de la Rebiere de Pouyade 2010b]; development of an ELISA for equine neutrophil elastase measurement in EDTA-plasma samples, method development, evaluation, and validation, overview [de la Rebiere de Pouyade 2010b]
Inhibitors (-) in Equus caballus: Ala15-reactive site variant of aprotinin (good inhibitor for proteinase 2B and weak inhibitor of proteinase 2A) [Dubin 1994]; alpha-aminobutyric acid15-reactive site variant of aprotinin (good inhibitor for proteinase 2B and weak inhibitor of proteinase 2A) [Dubin 1994]; alpha-aminovaleric acid15-reactive site variant of aprotinin (good inhibitor for proteinase 2B and weak inhibitor of proteinase 2A) [Dubin 1994]; Aprotinin (no inhibition of proteinase 2A and 2B) [Dubin 1994]; Val15-reactive site variant of aprotinin (good inhibitor for proteinase 2B and weak inhibitor of proteinase 2A) [Dubin 1994]; horse leukocyte elastase inhibitor (protein with a molecular weight of 35200 Da that forms sodium dodecylsulfate-stable equimolar complexes with elastase) [Potempa 1988]
Ki in Equus caballus: 0.0000004 mM for alpha-aminobutyric acid15-reactive site variant of aprotinin (pH 7.4, 25°C, proteinase 2B) [Dubin 1994]; 0.0000018 mM for Ala15-reactive site variant of aprotinin (pH 7.4, 25°C) [Dubin 1994]; 0.0000018 mM for Ala15-reactive site variant of aprotinin (proteinase 2B) [Dubin 1994]; 0.000004 mM for Val15-reactive site variant of aprotinin [Dubin 1994]
KM in Equus caballus: 0.02 mM for tert-butyloxycarbonyl-Ala-4-nitrophenyl ester (pH 7.5, 25°C, proteinase B) [Dubin 1994]; 0.04 mM for tert-butyloxycarbonyl-L-Val-4-nitrophenyl ester (pH 7.5, 25°C, proteinase 2A) [Dubin 1994]; 0.12 mM for tert-butyloxycarbonyl-Ala-4-nitrophenyl ester (pH 7.5, 25°C, proteinase 2B) [Dubin 1994]; 0.2 mM for methoxysuccinyl-Ala-Ala-Pro-Val-4-nitroanilide (pH 7.5, 25°C) [Dubin 1994]; 0.27 mM for tert-butyloxycarbonyl-Ala-4-nitrophenyl ester (pH 7.5, 25°C, proteinase 2A) [Dubin 1994]; 0.3 mM for methoxysuccinyl-Ala-Ala-Pro-Val-4-nitroanilide (pH 7.5, 25°C, proteinase 2A) [Dubin 1994]; 0.6 mM for methoxysuccinyl-Ala-Ala-Pro-Val-4-nitroanilide (pH 7.5, 25°C, proteinase 2B) [Dubin 1994]; 2.8 mM for N-succinyl-Ala-Ala-Val 4-nitroanilide (pH 7.5, 25°C, proteinase 2A) [Dubin 1994]; 3 mM for N-succinyl-Ala-Ala-Ala 4-nitroanilide (pH 7.5, 25°C, proteinase 2B) [Dubin 1994]; 3.2 mM for N-succinyl-Ala-Ala-Ala 4-nitroanilide (pH 7.5, 25°C, proteinase 2B) [Dubin 1994]; 27.8 mM for N-succinyl-Ala-Ala-Ala 4-nitroanilide (pH 7.5, 25°C, proteinase 2A) [Dubin 1994]
kcat in Equus caballus: 1.6 s-1 for N-succinyl-Ala-Ala-Val 4-nitroanilide (pH 7.5, 25°C, proteinase 2A) [Dubin 1994]; 2.5 s-1 for N-succinyl-Ala-Ala-Ala 4-nitroanilide (pH 7.5, 25°C, proteinase 2A) [Dubin 1994]; 2.5 s-1 for tert-butyloxycarbonyl-L-Val-4-nitrophenyl ester (pH 7.5, 25°C, proteinase 2B) [Dubin 1994]; 3.4 s-1 for N-succinyl-Ala-Ala-Ala 4-nitroanilide (pH 7.5, 25°C, proteinase 2B) [Dubin 1994]; 4.5 s-1 for tert-butyloxycarbonyl-L-Val-4-nitrophenyl ester (pH 7.5, 25°C, proteinase 2A) [Dubin 1994]; 6.2 s-1 for N-succinyl-Ala-Ala-Val 4-nitroanilide (pH 7.5, 25°C, proteinase 2B) [Dubin 1994]; 9.5 s-1 for methoxysuccinyl-Ala-Ala-Pro-Val-4-nitroanilide (pH 7.5, 25°C, proteinase 2A) [Dubin 1994]; 12 s-1 for tert-butyloxycarbonyl-Ala-4-nitrophenyl ester (pH 7.5, 25°C, proteinase 2B) [Dubin 1994]; 17.9 s-1 for methoxysuccinyl-Ala-Ala-Pro-Val-4-nitroanilide (pH 7.5, 25°C, proteinase 2B) [Dubin 1994]; 26.1 s-1 for tert-butyloxycarbonyl-Ala-4-nitrophenyl ester (pH 7.5, 25°C, proteinase 2A) [Dubin 1994]
Specific activity in Equus caballus: 2.59 µmol/min/mg (purified enzyme, pH 8.5, 25°C) [de la Rebiere de Pouyade 2009]
Function in Equus caballus: physiological function (neutrophil elastase may play a key role in the disintegration of the hoof basal membrane) [de la Rebiere de Pouyade 2010a]
Expression in Equus caballus: up-regulated (black walnut heartwood extract induces laminitis in skin and lamina and increases neutrophil elastase contents) [de la Rebiere de Pouyade 2010a]
Localisation in Equus caballus: cytoplasmic vesicle [de la Rebiere de Pouyade 2009]; azurophil granule [de la Rebiere de Pouyade 2010a, de la Rebiere de Pouyade 2010b]; extracellular (the enzyme is released by activated neutrophils) [de la Rebiere de Pouyade 2010b]
Source tissue in Equus caballus: polymorphonuclear cell [Barrett 1981]; leukocyte [Potempa 1988]; neutrophil [de la Rebiere de Pouyade 2009, de la Rebiere de Pouyade 2010a]; hoof lamina [de la Rebiere de Pouyade 2010a]; plasma [de la Rebiere de Pouyade 2010a]; skin [de la Rebiere de Pouyade 2010a]; blood [de la Rebiere de Pouyade 2010b]; polymorphonuclear neutrophil [de la Rebiere de Pouyade 2010b]
Subunits in Equus caballus: x * 27000, SDS-PAGE [de la Rebiere de Pouyade 2010b]
Molecular weight in Equus caballus: 27000 Da (x * 27000, SDS-PAGE) [de la Rebiere de Pouyade 2010b]
pH optimum in Equus caballus: 8.5 (assay at) [de la Rebiere de Pouyade 2009]
Temperature optimum in Equus caballus: 25 °C (assay at) [de la Rebiere de Pouyade 2009]
Purification in Equus caballus: native enzyme from polymorphonuclear neutrophils by centrifugation on a percoll-gradient, anion exchange chromatography, and two stpes of gel filtration. Co-purification with myeloperoxidase [de la Rebiere de Pouyade 2009]; native enzyme from neutrophils by ion exchange chromatography and gel filtration [de la Rebiere de Pouyade 2010b]
Application in Equus caballus: drug development (neutrophil elastase may play be a target for the development of treatments for laminitis) [de la Rebiere de Pouyade 2010a]
Names used in Equus caballus: neutrophil elastase [de la Rebiere de Pouyade 2009, de la Rebiere de Pouyade 2010a, de la Rebiere de Pouyade 2010b]

Protein in Rattus norvegicus: studied in [Kapui 2003, Nakao 1987, Redini 1988, Kudoh 2000, Woods 2005, Matayoshi 2009, Hagiwara 2008, Jo 2008, Yang 2008, Kono 2008, Kumasaka 2008]; male Sprague-Dawley rats, repeated lung injury model [Honore 2004]; Sprague-Dawley rats [Kurtagic 2009]; male sprague-dawley rats [Nakano 2009]; male Wistar rats [Kawai 2010]
Natural substrates and products in Rattus norvegicus: Elastin + H2O -> ? (involved in lung defense against bacterial infection, due to the ability of the enzyme to cleave cell surface proteins, body cells might also be damaged, involved in the etiology of emphysema, rheumatoid arthritis, psoriasis, and adult respiratory distress syndrome; product: protein cleaved at at least one location) [Nakao 1987]; Elastin + H2O -> ? (involved in lung defense against bacterial infection, due to the ability of the enzyme to cleave cell surface proteins, body cells might also be damaged, involved in the onset of emphysema and rheumatoid arthritis; product: protein cleaved at at least one location) [Redini 1988]; Elastin + H2O -> ? (involved in lung defense against bacterial infection, due to the ability of the enzyme to cleave cell surface proteins, body cells might also be damaged; product: protein cleaved at at least one location) [Kudoh 2000]; Elastin + H2O -> ? (involved in lung defense against bacterial infection, due to the ability of the enzyme to cleave cell surface proteins, body cells might also be damaged, could participate in neutrophil migration; product: protein cleaved at at least one location) [Honore 2004]
Substrates and products in Rattus norvegicus: Elastin + H2O -> ? [Nakao 1987, Redini 1988, Kudoh 2000, Honore 2004, Matayoshi 2009]; methoxysuccinyl-Ala-Ala-Pro-Val-4-nitroanilide + H2O -> methoxysuccinyl-Ala-Ala-Pro-Val + 4-nitroaniline [Nakao 1987]; succinyl-Ala-Ala-NH-4-nitroanilide + H2O -> succinyl-Ala-Ala-NH2 + 4-nitroaniline [Redini 1988]; acetyl-Ala-Ala-Pro-Val-4-nitroanilide + H2O -> acetyl-Ala-Ala-Pro-Val + 4-nitroaniline [Honore 2004]; N-methoxysuccinyl-Ala-Ala-Pro-Val-4-nitroanilide + H2O -> N-methoxysuccinyl-Ala-Ala-Pro-Val + 4-nitroaniline [Woods 2005]; N-methoxy-succinyl-Ala-Ala-Pro-Val-4-nitroanilide + H2O -> N-methoxy-succinyl-Ala-Ala-Pro-Val + 4-nitroaniline [Yang 2008]; neutrophil elastase cleaves vascular endothelial growth factor, VEGF, to generate a VEGF fragment with altered activity. Recombinant human VEGF165 is a substrate for the enzyme. The neutrophil elastase-generated VEGF fragment shows significantly reduced binding to VEGF receptor 2 and heparin, yet retains the ability to bind to VEGF receptor 1. Substrate and product analysis by mass spectrometry [Kurtagic 2009]
Inhibitors (-) in Rattus norvegicus: SSR69071 [Kapui 2003]; 2-chloro-4-(1-hydroxyoctadecyl)benzoic acid (SC-39026) [Nakao 1987]; heparin (tight-binding non-competitive inhibitor, 90% inhibition at 0.5 ng/ml, higher chain length of oligosaccharides causes stronger inhibition, desulfated heparins lack inhibitory potential, ionic strength above 0.5 abolishes the inhibitory capacity of heparin) [Redini 1988]; ONO-5046 (specific neutrophil elastase inhibitor) [Kudoh 2000, Matayoshi 2009]; EPI-hNE-4 (highly specific, potent inhibitor, protective effect in repeated injury animal model) [Honore 2004]; monocyte/neutrophil elastase inhibitor (i.e. MNEI, a 42 kDA serpin protein, 96.5% inhibition at 25 nM of a purified recombinant enzyme, in vivo inhibition of neutrophil elastase in rat lungs by daily administration leading to reduced inflammation and injury and enhanced clearance of Pseudomonas aeruginosa, overview, no in vitro bactericidal effect on Pseudomonas aeruginosa) [Woods 2005]; prolastin (i.e. alpha1-antitrypsin, acts similar to monocyte/neutrophil elastase inhibitor, MNEI) [Woods 2005]; sivelestat sodium hydrate (highly specific synthetic inhibitor) [Hagiwara 2008]; guamerin (recombinant guamerin isolated from the leech Hirudo nipponia) [Jo 2008]; sivelestat sodium hydrate [Kono 2008]; sivelestat (selective neutrophil elastase inhibitor) [Kumasaka 2008]; sivelestat (a neutrophil elastase inhibitor, effect on leukocyte dynamics in the liver microcirculation after hepatic ischemia-reperfusion, Leukocyte dynamics in sinusoids, overview. The inhibitor significantly decreases the number of adherent leukocytes and prevents perfusion disturbance, overview) [Nakano 2009]; L-658758 (the neutrophil elastase inhibitor prevents ischemia/reperfusion-induced decreases of hepatic tissue levels of CGRP and IGF-I) [Kawai 2010]; sivelestat (the neutrophil elastase inhibitor prevents ischemia/reperfusion-induced decreases of hepatic tissue levels of CGRP and IGF-I) [Kawai 2010]
Ki in Rattus norvegicus: 0.00000301 mM for SSR69071 (pH 7.8) [Kapui 2003]; 0.00006 mM for ZD8321 (pH 7.8) [Kapui 2003]; 0.00004 mM for heparin (8 disaccharide units, pH 8.0, 37°C) [Redini 1988]; 0.023 mM for heparin (5 disaccharide units, pH 8.0, 37°C) [Redini 1988]; 0.1 mM for heparin (2 disaccharide units, pH 8.0, 37°C) [Redini 1988]
KM in Rattus norvegicus: 2.5 mM for succinyl-Ala-Ala-NH-4-nitroanilide (pH 8.0, 37°C) [Redini 1988]
Function in Rattus norvegicus: malfunction (excessive neutrophil elastase activity and altered vascular endothelial growth factor signaling are independently in the development and progression of pulmonary emphysema) [Kurtagic 2009]; physiological function (neutrophil elastase decreases the endothelial production of prostacyclin through the inhibition of endothelial nitric oxide synthase activation and thereby contributes to the development of ischemia/reperfusion-induced liver injury. Neutrophil elastase may play a critical role in the development of I/R-induced liver injury by decreasing the IGF-I production through the inhibition of sensory neuron stimulation, which may lead to an increase of neutrophil accumulation and hepatic apoptosis through activation of caspase-3 in rats, overview) [Kawai 2010]
Source tissue in Rattus norvegicus: leukocyte [Nakao 1987, Honore 2004, Nakano 2009]; neutrophil [Nakao 1987, Kumasaka 2008, Nakano 2009, Kawai 2010]; lung (pleural exudates) [Redini 1988]; lung [Kudoh 2000, Honore 2004, Yang 2008]; blood plasma [Matayoshi 2009]; endothelial cell [Matayoshi 2009]; hippocampus [Matayoshi 2009]; aorta (aortic smooth muscle cells) [Kurtagic 2009]; lung fibroblast [Kurtagic 2009]; smooth muscle cell (neonatal, aortic) [Kurtagic 2009]; liver [Nakano 2009, Kawai 2010]
pH optimum in Rattus norvegicus: 7.4 (assay at) [Woods 2005]; 7.4 (cell-based assay at) [Kurtagic 2009]
Temperature optimum in Rattus norvegicus: 23 °C (assay at) [Woods 2005]; 37 °C (cell-based assay at) [Kurtagic 2009]
Application in Rattus norvegicus: medicine (neutrophil elastase may contribute to neuronal death in hippocampal CA1 following forebrain ischemia) [Matayoshi 2009]; medicine (neutrophil elastase plays an important role in the progression of acute lung injury) [Hagiwara 2008]; medicine (neutrophil elastase is involved in the development of anti-Thy1.1 nephritis) [Kumasaka 2008]; medicine (neutrophil elastase inhibitor sivelestat improves liver injury and prevents the increase of tissue malondialdehyde, MDA. Liver ischemia-reperfusion injury is one of the most serious complications of hepatic surgery) [Nakano 2009]

References:
[Barrett 1981] Barrett, A.J. Leukocyte elastase (1981), Methods Enzymol., 80, 581-588.
[Dubin 1994] Dubin, A.; Potempa, J.; Travis, J. Structural and functional characterization of elastases from horse neutrophils (1994), Biochem. J., 300, 401-406.
[Kapui 2003] Kapui, Z.; Varga, M.; Urban-Szabo, K.; Mikus, E.; Szabo, T.; Szeredi, J.; Batori, S.; Finance, O.; Aranyi, P. Biochemical and pharmacological characterization of 2-(9-(2-piperidinoethoxy)-4-oxo-4H-pyrido[1,2-a]pyrimidin-2-yloxymethyl)-4 -(1-methylethyl)-6-methoxy-1,2-benzisothiazol-3(2H)-one-1,1-dioxide (SSR69071), a novel, orally active elastase inhibitor (2003), J. Pharmacol. Exp. Ther., 305, 451-459.
[Nakao 1987] Nakao, A.; Partis, R.A.; Jung, G.P.; Mueller, R.A. SC-39026, a specific human neutrophil elastase inhibitor (1987), Biochem. Biophys. Res. Commun., 147, 666-674.
[Redini 1988] Redini, F.; Tixier, J.M.; Petitou, M.; Choay, J.; Robert, L.; Hornebeck, W. Inhibition of leucocyte elastase by heparin and its derivatives (1988), Biochem. J., 252, 515-519.
[Potempa 1988] Potempa, J.; Dubin, A.; Watorek, W.; Travis, J. An elastase inhibitor from equine leukocyte cytosol belongs to the serpin superfamily. Further characterization and amino acid sequence of the reactive center (1988), J. Biol. Chem., 263, 7364-7369.
[Kudoh 2000] Kudoh, I.; Miyazaki, H.; Yamada, H.; Fujimoto, J.; Ohara, M.; Tazawa, T.; Fukushima, J.; Okumura, F. Pretreatment of acid-induced lung injury with specific neutrophil elastase inhibitor ONO-5046 did not exasperate the subsequent bacterial lung infection by Pseudomonas aeruginosa (2000), Masui, 49, 724-731.
[Honore 2004] Honore, S.; Attalah, H.L.; Azoulay, E.; Soussy, C.J.; Saudubray, F.; Harf, A.; Brochard, L.; Delclaux, C. Beneficial effect of an inhibitor of leukocyte elastase (EPI-hNE-4) in presence of repeated lung injuries (2004), Shock, 22, 131-136.
[Lane 2005] Lane, A.A.; Ley, T.J. Neutrophil elastase is important for PML-retinoic acid receptor alpha activities in early myeloid cells (2005), Mol. Cell. Biol., 25, 23-33.
[Young 2007] Young, R.E.; Voisin, M.B.; Wang, S.; Dangerfield, J.; Nourshargh, S. Role of neutrophil elastase in LTB4-induced neutrophil transmigration in vivo assessed with a specific inhibitor and neutrophil elastase deficient mice (2007), Br. J. Pharmacol., 151, 628-637.
[Zhang 2007] Zhang, M.; Liu, N.; Park, S.M.; Wang, Y.; Byrne, S.; Murmann, A.E.; Bahr, S.; Peter, M.E.; Olson, S.T.; Belaaouaj, A.; Ashton-Rickardt, P.G. Serine protease inhibitor 6-deficient mice have increased neutrophil immunity to Pseudomonas aeruginosa (2007), J. Immunol., 179, 4390-4396.
[Woods 2005] Woods, D.E.; Cantin, A.; Cooley, J.; Kenney, D.M.; Remold-O'Donnell, E. Aerosol treatment with MNEI suppresses bacterial proliferation in a model of chronic Pseudomonas aeruginosa lung infection (2005), Pediatr. Pulmonol., 39, 141-149.
[Kaynar 2008] Kaynar, A.M.; Houghton, A.M.; Lum, E.H.; Pitt, B.R.; Shapiro, S.D. Neutrophil elastase is needed for neutrophil emigration into lungs in ventilator-induced lung injury (2008), Am. J. Respir. Cell Mol. Biol., 39, 53-60.
[Matayoshi 2009] Matayoshi, H.; Hirata, T.; Yamashita, S.; Ishida, K.; Mizukami, Y.; Gondo, T.; Matsumoto, M.; Sakabe, T. Neutrophil elastase inhibitor attenuates hippocampal neuronal damage after transient forebrain ischemia in rats (2009), Brain Res., 1259, 98-106.
[Chung 2008] Chung, M.C.; Jorgensen, S.C.; Popova, T.G.; Bailey, C.L.; Popov, S.G. Neutrophil elastase and syndecan shedding contribute to antithrombin depletion in murine anthrax (2008), FEMS Immunol. Med. Microbiol., 54, 309-318.
[Hagiwara 2009] Hagiwara, S.; Iwasaka, H.; Hidaka, S.; Hasegawa, A.; Noguchi, T. Neutrophil elastase inhibitor (sivelestat) reduces the levels of inflammatory mediators by inhibiting NF-kB (2009), Inflamm. Res., 58, 198-203.
[Hagiwara 2008] Hagiwara, S.; Iwasaka, H.; Togo, K.; Noguchi, T. A neutrophil elastase inhibitor, sivelestat, reduces lung injury following endotoxin-induced shock in rats by inhibiting HMGB1 (2008), Inflammation, 31, 227-234.
[Jo 2008] Jo, Y.J.; Choi, H.S.; Jun, D.W.; Lee, O.Y.; Kang, J.S.; Park, I.G.; Jung, K.H.; Hahm, J.S. The effects of a new human leukocyte elastase inhibitor (recombinant guamerin) on cerulein-induced pancreatitis in rats (2008), Int. Immunopharmacol., 8, 959-966.
[Mydel 2008] Mydel, P.; Shipley, J.M.; Adair-Kirk, T.L.; Kelley, D.G.; Broekelmann, T.J.; Mecham, R.P.; Senior, R.M. Neutrophil elastase cleaves laminin-332 (laminin-5) generating peptides that are chemotactic for neutrophils (2008), J. Biol. Chem., 283, 9513-9522.
[Yang 2008] Yang, Y.L.; Huang, K.L.; Liou, H.L.; Chen, H.I. The involvement of nitric oxide, nitric oxide synthase, neutrophil elastase, myeloperoxidase and proinflammatory cytokines in the acute lung injury caused by phorbol myristate acetate (2008), J. Biomed. Sci., 15, 499-507.
[Kessenbrock 2008] Kessenbrock, K.; Froehlich, L.; Sixt, M.; Laemmermann, T.; Pfister, H.; Bateman, A.; Belaaouaj, A.; Ring, J.; Ollert, M.; Faessler, R.; Jenne, D.E. Proteinase 3 and neutrophil elastase enhance inflammation in mice by inactivating antiinflammatory progranulin (2008), J. Clin. Invest., 118, 2438-2447.
[Hirche 2008] Hirche, T.O.; Benabid, R.; Deslee, G.; Gangloff, S.; Achilefu, S.; Guenounou, M.; Lebargy, F.; Hancock, R.E.; Belaaouaj, A. Neutrophil elastase mediates innate host protection against Pseudomonas aeruginosa (2008), J. Immunol., 181, 4945-4954.
[Kolaczkowska 2009] Kolaczkowska, E.; Grzybek, W.; van Rooijen, N.; Piccard, H.; Plytycz, B.; Arnold, B.; Opdenakker, G. Neutrophil elastase activity compensates for a genetic lack of matrix metalloproteinase-9 (MMP-9) in leukocyte infiltration in a model of experimental peritonitis (2009), J. Leukoc. Biol., 85, 374-381.
[Kono 2008] Kono, T.; Okada, S.; Saito, M. Neutrophil elastase inhibitor, sivelestat sodium hydrate prevents ischemia-reperfusion injury in the rat bladder (2008), Mol. Cell. Biochem., 311, 87-92.
[Kumasaka 2008] Kumasaka, R.; Nakamura, N.; Fujita, T.; Murakami, R.; Shimada, M.; Osawa, H.; Yamabe, H.; Okumura, K. Beneficial effect of neutrophil elastase inhibitor on anti-Thy1.1 nephritis in rats (2008), Nephrology, 13, 27-32.
[Kurtagic 2009] Kurtagic, E.; Jedrychowski, M.P.; Nugent, M.A. Neutrophil elastase cleaves VEGF to generate a VEGF fragment with altered activity (2009), Am. J. Physiol. Lung Cell Mol. Physiol., 296, L534-L546.
[Nakano 2009] Nakano, Y.; Kondo, T.; Matsuo, R.; Murata, S.; Fukunaga, K.; Ohkohchi, N. Prevention of leukocyte activation by the neutrophil elastase inhibitor, sivelestat, in the hepatic microcirculation after ischemia-reperfusion (2009), J. Surg. Res., 155, 311-317.
[Uchida 2009] Uchida, Y.; Freitas, M.C.; Zhao, D.; Busuttil, R.W.; Kupiec-Weglinski, J.W. The inhibition of neutrophil elastase ameliorates mouse liver damage due to ischemia and reperfusion (2009), Liver Transpl., 15, 939-947.
[Stowe 2009] Stowe, A.M.; Adair-Kirk, T.L.; Gonzales, E.R.; Perez, R.S.; Shah, A.R.; Park, T.S.; Gidday, J.M. Neutrophil elastase and neurovascular injury following focal stroke and reperfusion (2009), Neurobiol. Dis., 35, 82-90.
[de la Rebiere de Pouyade 2009] de la Rebiere de Pouyade, G.; Serteyn, D.; Deby-Dupont, G.; Franck, T. Method for co-purification of equine neutrophil elastase and myeloperoxidase from a limited blood volume (2009), Res. Vet. Sci., 87, 358-363.
[Kawai 2010] Kawai, M.; Harada, N.; Takeyama, H.; Okajima, K. Neutrophil elastase contributes to the development of ischemia/reperfusion-induced liver injury by decreasing the production of insulin-like growth factor-I in rats (2010), Transl. Res., 155, 294-304.
[Uchida 2010] Uchida, Y.; Freitas, M.C.; Zhao, D.; Busuttil, R.W.; Kupiec-Weglinski, J.W. The protective function of neutrophil elastase inhibitor in liver ischemia/reperfusion injury (2010), Transplantation, 89, 1050-1056.
[de la Rebiere de Pouyade 2010a] de la Rebiere de Pouyade, G.; Riggs, L.M.; Moore, J.N.; Franck, T.; Deby-Dupont, G.; Hurley, D.J.; Serteyn, D. Equine neutrophil elastase in plasma, laminar tissue, and skin of horses administered black walnut heartwood extract (2010), Vet. Immunol. Immunopathol., 135, 181-187.
[de la Rebiere de Pouyade 2010b] de la Rebiere de Pouyade, G.; Franck, T.; Salciccia, A.; Deby-Dupont, G.; Grulke, S.; Heyden, L.V.; Sandersen, C.; Serteyn, D. Development of an enzyme-linked immunosorbent assay for equine neutrophil elastase measurement in blood: preliminary application to colic cases (2010), Vet. Immunol. Immunopathol., 135, 282-288.
[Hahn 2011] Hahn, I.; Klaus, A.; Janze, A.K.; Steinwede, K.; Ding, N.; Bohling, J.; Brumshagen, C.; Serrano, H.; Gauthier, F.; Paton, J.C.; Welte, T.; Maus, U.A. Cathepsin G and neutrophil elastase play critical and nonredundant roles in lung-protective immunity against Streptococcus pneumoniae in mice (2011), Infect. Immun., 79, 4893-4901.
[Fang 2010] Fang, H.; Sun, C.; Xu, L.; Owen, R.J.; Auth, R.D.; Snoy, P.J.; Frucht, D.M. Neutrophil elastase mediates pathogenic effects of anthrax lethal toxin in the murine intestinal tract (2010), J. Immunol., 185, 5463-5467.
[Lin 2012] Lin, L.; Betsuyaku, T.; Heimbach, L.; Li, N.; Rubenstein, D.; Shapiro, S.D.; An, L.; Giudice, G.J.; Diaz, L.A.; Senior, R.M.; Liu, Z. Neutrophil elastase cleaves the murine hemidesmosomal protein BP180/type XVII collagen and generates degradation products that modulate experimental bullous pemphigoid (2012), Matrix Biol., 31, 38-44.
[Houghton 2010] Houghton, A.M.; Rzymkiewicz, D.M.; Ji, H.; Gregory, A.D.; Egea, E.E.; Metz, H.E.; Stolz, D.B.; Land, S.R.; Marconcini, L.A.; Kliment, C.R.; Jenkins, K.M.; Beaulieu, K.A.; Mouded, M.; Frank, S.J.; Wong, K.K.; Shapiro, S.D. Neutrophil elastase-mediated degradation of IRS-1 accelerates lung tumor growth (2010), Nat. Med., 16, 219-223.
[Dhaenens 2014] Dhaenens, M.; Glibert, P.; Lambrecht, S.; Vossaert, L.; Van Steendam, K.; Elewaut, D.; Deforce, D. Neutrophil Elastase in the capacity of the H2A-specific protease (2014), Int. J. Biochem. Cell Biol., 51, 39-44.
[Luna-Gomes 2014] Luna-Gomes, T.; Filardy, A.A.; Rocha, J.D.; Decote-Ricardo, D.; LaRocque-de-Freitas, I.F.; Morrot, A.; Bozza, P.T.; Castro-Faria-Neto, H.C.; DosReis, G.A.; Nunes, M.P.; Freire-de-Lima, C.G. Neutrophils increase or reduce parasite burden in Trypanosoma cruzi-infected macrophages, depending on host strain: role of neutrophil elastase (2014), PLoS ONE, 9, e90582.
[Sahoo 2014] Sahoo, M.; Del Barrio, L.; Miller, M.A.; Re, F. Neutrophil elastase causes tissue damage that decreases host tolerance to lung infection with Burkholderia species (2014), PLoS Pathog., 10, e1004327.
[Wiesmeier 2016] Wiesmeier, M.; Gautam, S.; Kirschnek, S.; Haecker, G. Characterisation of neutropenia-associated neutrophil elastase mutations in a murine differentiation model in vitro and in vivo (2016), PLoS ONE, 11, e0168055 .